Crlf1
Organism: Mus musculus
Protein name: Cytokine receptor-like factor 1

Receptors in cell-cell communication lists:
1. Cntfr (Ciliary neurotrophic factor receptor subunit alpha): listed by ConnectomeDB2025, Ding 2016, NicheNet v1, OmniPath ligrecextra; inferred from the human pair; predicted; stimulation; PMID 10966616, 23355913, 26858303
2. Il6st (Interleukin-6 receptor subunit beta): listed by ConnectomeDB2025, NicheNet v1, OmniPath ligrecextra; inferred from the human pair; predicted; stimulation; PMID 10966616, 11285233, 11294841
3. Lifr (Leukemia inhibitory factor receptor): listed by NicheNet v1, OmniPath ligrecextra; predicted; stimulation
4. Ctf1 (Cardiotrophin-1): listed by Yuzwa 2016